Gluconeogenesis in Lactuca sativa (Garden lettuce)

Class: Carbohydrate biosynthesis

Member: Triosephosphate isomerase, cytosolic, UniProt P48493, EC 5.3.1.1
  D-glyceraldehyde 3-phosphate = dihydroxyacetone phosphate [RHEA:18585]
  Location: Cytoplasm
  Evidence for the pathway: by sequence model
